Accumulation of misfolded proteins
Key event 1605, AOP-Wiki

Level of organisation: Cellular
Upstream events: Inhibition of N-linked glycosylation; Proteasomal dysfunction; Increase, Oxidative Stress
Downstream events: Unfolded Protein Response; Endoplasmic reticulum stress; Activation, caspases

Part of:
- Inhibition of N-linked glycosylation leads to liver injury (AOP 285, as key event)
- Calcium overload in dopaminergic neurons of the substantia nigra leading to parkinsonian motor deficits (AOP 464, as key event)

How it works:
Accumulation of misfolded proteins in the Endoplasmic Reticulum

How it is measured or detected:
Fibril formation, morphology and secondary structure content of proteins can be monitored in vitro by molecular probes, TEM/AFM, and CD/FTIR analyses, respectively.(Gregoire, et al 2013)

References:
Gregoire, Simpson; Irwin, Jacob; Kwon, I. (2013). Technique for monitoring protein misfolding and aggregation in vitro and in living cells. Korean J Chem Eng, 29(6), 693–702. https://doi.org/10.1007/s11814-012-0060-x.Techniques